Caption: Biosynthetic pathway of anthocyanins (labeled in pink) in plants and the introduced pathway for cyanidin 3-O-glucoside production from catechin in C. glutamicum. The introduced pathway consisting of ANS and 3GT is highlighted in red, and the biosynthetic pathway of UDP-glucose in C. glutamicum is marked in green. Abbreviations of the enzymes in the pathway: PAL phenyl ammonia lyase, TAL tyrosine ammonia lyase, C4H cinnamate 4-hydroxylase, 4CL 4-coumaroyl-CoA ligase, CHS chalcone synthase, CHI chalcone isomerase, F3′H flavonoid 3′-hydroxylase, F3′5′H flavonoid 3′,5′-hydroxylase, F3H flavanone 3-hydroxylase, DFR dihydroflavonol 4-reductase, LAR leucocyanidin reductase, ANS anthocyanidin synthase, 3GT flavonoid 3-O-glucosyltransferase, GLK glucokinase, PGM phosphoglucomutase, GalU1 UTP-glucose-1-phosphate uridylyltransferase
Paper: Metabolic engineering of Corynebacterium glutamicum for anthocyanin production. Jian Zha, et al. Microb Cell Fact. 2018;17:143. PMC6138892, F1
Pathway figure: Biosynthetic pathway of anthocyanins and cyanidin 3-O-glucoside
